Drug: Tofacitinib citrate (JAN/USAN)
KEGG drug D09783
Also called: Tasocitinib citrate; Xeljanz (TN)

## Properties
  Formula: C16H20N6O. C6H8O7
  Exact mass: 504.1969
  Mol weight: 504.49

## Efficacy
  Antirheumatic, Janus kinase (JAK) inhibitor

## Diseases
  Rheumatoid arthritis
  Psoriatic arthritis
  Ankylosing spondylitis
  Ulcerative colitis
  Juvenile idiopathic arthritis

## Targets
  JAK1
  JAK2
  JAK3
  TYK2

## Pathways of the targets
  Chemokine signaling pathway (hsa04062)
  JAK-STAT signaling pathway (hsa04630)

## Metabolism
  Enzyme: CYP3A4; CYP2C19

## Class
  Anti-inflammatory
  DG01985  Disease modifying anti-rheumatic drug (DMARD)
  DG02020  JAK inhibitor
  Metabolizing enzyme substrate
  DG01639  CYP2C19 substrate
  DG01633  CYP3A/CYP3A4 substrate
  DG02913  CYP3A4 substrate

## Classification
  Anatomical Therapeutic Chemical (ATC) classification > L ANTINEOPLASTIC AND IMMUNOMODULATING AGENTS > L04 IMMUNOSUPPRESSANTS > L04A IMMUNOSUPPRESSANTS > L04AF Janus-associated kinase (JAK) inhibitors > L04AF01 Tofacitinib
  USP drug classification > Immunological Agents > Immunological Agents, Other > JAK Inhibitors > Tofacitinib
  Therapeutic category of drugs in Japan > 3  Agents affecting metabolism > 39  Other agents affecting metabolism > 399  Miscellaneous > 3999  Others
  Drug groups > Anti-inflammatory > DG01985  Disease modifying anti-rheumatic drug (DMARD) > DG02020  JAK inhibitor > DG00742  Tofacitinib
  Drug groups > Metabolizing enzyme substrate > DG01639  CYP2C19 substrate > DG00742  Tofacitinib
  Drug groups > Metabolizing enzyme substrate > DG01633  CYP3A/CYP3A4 substrate > DG02913  CYP3A4 substrate > DG00742  Tofacitinib
  Drug classes > Immunological agent > DG02020  JAK inhibitor
  Drug classes > Antirheumatic agent > DG01985  Disease modifying anti-rheumatic drug (DMARD)
  Target-based classification of drugs > Protein kinases > Non-receptor tyrosine kinases > JAK family > JAK1
  Target-based classification of drugs > Protein kinases > Non-receptor tyrosine kinases > JAK family > JAK2
  Target-based classification of drugs > Protein kinases > Non-receptor tyrosine kinases > JAK family > JAK3
  Target-based classification of drugs > Protein kinases > Non-receptor tyrosine kinases > JAK family > TYK2
  New drug approvals in the USA [br08319.html] > New molecular entities and new therapeutic biological products
  New drug approvals in Europe [br08329.html] > European public assessment reports (EPAR) authorised medicine
  New drug approvals in Japan [br08318.html] > Drugs with new active ingredients
  New drug approvals in the USA, Europe and Japan [br08328.html] > Approval dates by FDA, EMA and PMDA
  Drug metabolizing enzymes and transporters [br08309.html] > Drug metabolizing enzymes

## Comment
  Treatment of immunological disorders
  Therapeutic category: 3999
  ATC code: L04AF01
  Chemical structure group: DG00742
  Product (DG00742): D09783<JP/US>

## Cross-references
  CAS: 540737-29-9
  PubChem: 124490523
  LigandBox: D09783
